# ISX
Organism: Homo sapiens
Identifier: Q2M1V0
Protein name: Intestine-specific homeobox

Regulation collected from pathway and interaction resources:
- MAPK3 (Mitogen-activated protein kinase 3) acts on ISX [PhosphoSite, REACH, Sparser; PMID 34265398]
- Phosphorylation at Ser183 by MAPK3 [PhosphoSite, REACH, Sparser; PMID 34265398]

Intercellular roles and location: intracellular